UBC (Homo sapiens): relations recorded in Comparative Toxicogenomics Database
Pathway Commons computed the links between genes from records about chemicals. Many just mean that two genes share a chemical or a treatment in the cited papers.

UBC has its expression controlled by HSF1 [PMID 30186748]; NAT10 [PMID 35877022]; NFE2L2 [PMID 30186748].
UBC is affected by 17beta-estradiol [PMID 20106945]; 2-methylcholine [PMID 21179406]; 5-(hydroxymethyl)cytosine [PMID 24214992]; Arsenic [PMID 32525701]; Arsenic Trioxide [PMID 19364129]; Cuprizon [PMID 34122009]; Delta(9)-tetrahydrocannabinol [PMID 11015613, 29691375, 32103029]; Licochalcone B [PMID 33647349]; N(alpha)-methyl-L-tryptophan [PMID 31054353]; N-benzyloxycarbonyl-L-leucyl-L-leucyl-L-leucinal [PMID 30186748]; Silver [PMID 26014281]; Vincristine [PMID 23649840]; Zinc deficiency [PMID 18593933]; acrylamide [PMID 32763439]; aflatoxin B1 [PMID 27153756]; all-trans-retinoic acid [PMID 33167477]; aminoglutethimide [PMID 26102013]; aristolochic acid A [PMID 33212167]; azaspiracid [PMID 28939011]; benzatropine [PMID 34122009]; beta-naphthoflavone [PMID 19737606]; bisphenol A [PMID 30903817, 32145629, 32644799]; cadmium dichloride [PMID 19010381, 26558471, 33453195]; cadmium sulfate [PMID 21783983]; cannabidiol [PMID 30096889, 31801206].
UBC is affected by chloropicrin [PMID 26352163]; cobalt dichloride [PMID 17553155, 19320972, 19376846]; copper(II) chloride [PMID 17211630]; copper(II) sulfate [PMID 19549813]; crotonaldehyde [PMID 20471460]; curcumin [PMID 16101141]; cyclosporin A [PMID 20106945, 27989131]; dinophysistoxin 1 [PMID 28939011]; enzalutamide [PMID 30940724]; glycidyl methacrylate [PMID 36641056]; haloperidol [PMID 34122009]; imidazopyrazole [PMID 30388846]; iron dichloride [PMID 35984750]; lariciresinol [PMID 27417256]; leflunomide [PMID 28988120]; menadione [PMID 20044591]; methylisothiazolinone [PMID 31629900]; naphthoquinone [PMID 23811387]; nickel subsulfide [PMID 12760830]; sodium arsenite [PMID 12760830, 20886546, 25493608, 30186748]; sodium dichromate [PMID 12760830]; tetrachloro-1,4-benzoquinone [PMID 24214992]; urethane [PMID 28818685]; valproic acid [PMID 29154799].
UBC is in a complex with HSF1.